Reaction: H2O + 5,10-Methylenetetrahydrofolate + alpha-Ketovaline <-> 5,6,7,8-Tetrahydrofolate + 2-Dehydropantoate (SABIO-RK)

Escherichia coli: 3-methyl-2-oxobutanoate hydroxymethyltransferase (EC 2.1.2.11), panB (P31057). Source: Ketopantoate hydroxymethyltransferase. II. Physical, catalytic, and regulatory properties (PMID 6463).
  - H2O + 5,10-Methylenetetrahydrofolate + alpha-Ketovaline => 5,6,7,8-Tetrahydrofolate + 2-Dehydropantoate; pH 6.8, 37 °C; concentration(alpha-Ketovaline) 0.005 M, concentration(5,6,7,8-Tetrahydrofolate) 0.0005 M, Km(Formaldehyde) 0.0059 M, Vmax 0.0011 mol s^-1 g^-1
  - 5,10-Methylenetetrahydrofolate + H2O + alpha-Ketovaline => 5,6,7,8-Tetrahydrofolate + 2-Dehydropantoate; pH 6.8, 37 °C; concentration(Formaldehyde) 0.0005 M, Km(5,6,7,8-Tetrahydrofolate) 0.00016 M, concentration(alpha-Ketovaline) 0.005 M
  - 2-Dehydropantoate + 5,6,7,8-Tetrahydrofolate => H2O + 5,10-Methylenetetrahydrofolate + alpha-Ketovaline; rate law Hill Cooperativity; pH 6.8, 37 °C; Vmax 0.0001217 mol s^-1 g^-1, Hill coefficient(2-Dehydropantoate) 1.5, S_half(2-Dehydropantoate) 0.00016 M, concentration(2-Dehydropantoate) 0 to 0.0015 M
  - H2O + alpha-Ketovaline + 5,10-Methylenetetrahydrofolate => 2-Dehydropantoate + 5,6,7,8-Tetrahydrofolate; pH 6.8, 37 °C; concentration(5,6,7,8-Tetrahydrofolate) 0.0005 M, Vmax 0.0001375 mol s^-1 g^-1, concentration(Formaldehyde) 0.0005 M, Km(alpha-Ketovaline) 0.0011 M
  - 2-Dehydropantoate + 5,6,7,8-Tetrahydrofolate => H2O + alpha-Ketovaline + 5,10-Methylenetetrahydrofolate; rate law Hill Cooperativity; pH 6.8, 37 °C; Km(5,6,7,8-Tetrahydrofolate) 0.00033 M, concentration(2-Dehydropantoate) 0.007 M, Vmax 0.0001117 mol s^-1 g^-1, S_half(5,6,7,8-Tetrahydrofolate) 0.00018 M, Hill coefficient(5,6,7,8-Tetrahydrofolate) 1.9
  - H2O + alpha-Ketovaline + 5,10-Methylenetetrahydrofolate => 2-Dehydropantoate + 5,6,7,8-Tetrahydrofolate; pH 6.8, 37 °C; concentration(alpha-Ketovaline) 0 to 0.005 M, concentration(5,6,7,8-Tetrahydrofolate) 0.0005 M, Km(alpha-Ketovaline) 0.001 M, Vmax 4.667e-05 mol s^-1 g^-1, concentration(Formaldehyde) 0.0005 M